Pathway figure: TRAF6 and A20 control K63-linked ubiquitination of Beclin 1 to trigger autophagy
Paper: Traf6 and A20 differentially regulate TLR4-induced autophagy by affecting the ubiquitination of Beclin 1. Chong-Shan Shi, et al. Autophagy. 2010 Oct 1;6(7):986-987. PMC3039745, F1
Possible Homo sapiens genes, matched automatically to the figure's text: TLR4, TRAF6, BCL2

Caption: TRAF6 and A20 control K63-linked ubiquitination of Beclin 1 to trigger autophagy. Exposure of macrophages to LPS activates TLR4 at the plasma membrane. The engaged TLR4 recruits TRIF and MyD88 leading to enhanced TRAF6 E3 ligase activity. One target of TRAF6 is lysine 117 in Beclin 1. The K63-linked ubiquitination of Beclin 1 facilitates the oligomerization of Beclin 1 and the activation of PI 3KC3. This helps trigger the formation of autophagosomes. The engagement of TLR4 also triggers a signaling pathway that leads to the translocation of NFκB to the nucleus. A20 is a direct NFκB target gene and its expression is induced. The expression of A20 limits TLR4-induced autophagy by deubiquitinating TRAF6 and Beclin 1. Lysine 117 in Beclin 1 is strategically located in the binding site for Bcl-2. The interaction of Bcl-2 with Beclin 1 limits the induction of autophagy triggered by TLRs.
